MNXR197558: lipopolysaccharide glucosyltransferase I

Reaction: UDP (MNXM1102128) + galactosyl-(glucosyl)3-(heptosyl)3-Kdo2-lipid A-bisphosphate (E. coli) (MNXM1371606) + H(+) (MNXM1) = UDP-alpha-D-glucose (MNXM1364019) + galactosyl-(glucosyl)2-(heptosyl)3-Kdo2-lipid A-bisphosphate (E. coli) (MNXM1371604)
Mass and charge balanced.
EC numbers: 2.4.1.58 (lipopolysaccharide glucosyltransferase I)

The same reaction in each source database:
- MetaCyc RXN0-5126: UDP-alpha-D-glucose + galactosyl-(glucosyl)2-(heptosyl)3-Kdo2-lipid A-bisphosphate (E. coli) => galactosyl-(glucosyl)3-(heptosyl)3-Kdo2-lipid A-bisphosphate (E. coli) + UDP + H+
